# lanthanide-dependent methanol dehydrogenase
EC 1.1.2.10
Class: Oxidoreductases > Acting on the CH-OH group of donors > With a cytochrome as acceptor
Systematic name: methanol:cytochrome cL oxidoreductase
Also called: XoxF; XoxF-MDH; Ce-MDH; La3+-dependent MDH; Ce3+-induced methanol dehydrogenase; cerium dependent MDH

## Reaction
methanol + 2 oxidized cytochrome cL = formaldehyde + 2 reduced cytochrome cL

## Reactions in KEGG
Methanol + 2 Ferricytochrome cL <=> Formaldehyde + 2 Ferrocytochrome cL + 2 H+ (R01146)

## Substrates
methanol; oxidized cytochrome cL

## Products
formaldehyde; reduced cytochrome cL

## Pathways
Methane metabolism (map00680)
Metabolic pathways (map01100)
Microbial metabolism in diverse environments (map01120)

## Comment
Isolated from the bacterium Methylacidiphilum fumariolicum and many Methylobacterium species. Requires La3+, Ce3+, Pr3+ or Nd3+. The higher lanthanides show decreasing activity with Sm3+, Eu3+ and Gd3+. The lanthanide is coordinated by the enzyme and pyrroloquinoline quinone. Shows little activity with Ca2+, the required cofactor of EC 1.1.2.7, methanol dehydrogenase (cytochrome c).

## Orthologs
lanthanide-dependent methanol dehydrogenase (xoxF, K23995)

## History
EC 1.1.2.10 created 2019

## References
Hibi Y et al. Molecular structure of La3+-induced methanol dehydrogenase-like protein in Methylobacterium radiotolerans. J Biosci Bioeng 111:547-9 (2011) PMID:21256798
Nakagawa T et al. A catalytic role of XoxF1 as La3+-dependent methanol dehydrogenase in Methylobacterium extorquens strain AM1. PLoS One 7:e50480 (2012) PMID:23209751
Pol A et al. Rare earth metals are essential for methanotrophic life in volcanic mudpots. Environ Microbiol 16:255-64 (2014) PMID:24034209
Bogart JA et al. DFT study of the active site of the XoxF-type natural, cerium-dependent methanol  dehydrogenase enzyme. Chemistry 21:1743-8 (2015) PMID:25421364
Prejano M et al. How Can Methanol Dehydrogenase from Methylacidiphilum fumariolicum Work with the  Alien Ce(III) Ion in the Active Center? A Theoretical Study. Chemistry 23:8652-8657 (2017) PMID:28488399
Masuda S et al. Lanthanide-Dependent Regulation of Methylotrophy in Methylobacteriumaquaticum Strain 22A. mSphere 3:e00462-17 (2018) PMID:29404411
